NCR1: pathway-derived functional interactions
Reactome functional interaction network. Organism: Homo sapiens.

NCR1 is functionally linked, without direction, to [same complex] CD247, FCGR1A.